# N-acetylgalactosamine PTS system EIID component
KEGG ortholog K02747
Symbol: agaE

Reactions catalysed:
  N-Acetyl-D-galactosamine + Protein N(pi)-phospho-L-histidine <=> N-Acetyl-D-galactosamine 6-phosphate + Protein histidine (R08366)

Pathways:
  Galactose metabolism (map00052)
  Amino sugar and nucleotide sugar metabolism (map00520)
  Metabolic pathways (map01100)
  Phosphotransferase system (PTS) (map02060)

Functional classification:
  KEGG Orthology (KO) > Brite Hierarchies > Protein families: signaling and cellular processes > Transporters
  Transporters > Phosphotransferase system (PTS) > Enzyme II > N-Acetylgalactosamine-specific II component

Cross-references:
  COG: COG3716
  GO: 0008982
  TC: 4.A.6.1.4

References:
  Reizer J et al. Novel phosphotransferase genes revealed by bacterial genome sequencing: a gene cluster encoding a putative N-acetylgalactosamine metabolic pathway in Escherichia coli. Microbiology 142 ( Pt 2):231-50 (1996) PMID:8932697
  Brinkkotter A et al. Pathways for the utilization of N-acetyl-galactosamine and galactosamine in Escherichia coli. Mol Microbiol 37:125-35 (2000) doi:10.1046/j.1365-2958.2000.01969.x
